MNXR186410: 12-epi-fischerindole U synthase

Reaction: (6aS,9S,10R,10aS)-9-ethenyl-10-isocyano-6,6,9-trimethyl-5,6,6a,7,8,9,10,10a-octahydroindeno[2,1-b]indole = 3-geranyl-3-[(Z)-2-isocyanoethenyl]-1H-indole
Mass and charge balanced.
EC numbers: 5.5.1.33 (12-epi-fischerindole U synthase)

The same reaction in each source database:
- ModelSEED rxn45634: 3-geranyl-3-[(Z)-2-isocyanoethenyl]-1H-indole = (6aS,9S,10R,10aS)-9-ethenyl-10-isocyano-6,6,9-trimethyl-5,6,6a,7,8,9,10,10a-octahydroindeno[2,1-b]indole
